thyB to dfrA operon
Bacillus subtilis 168, SubtiWiki

Genes in order:
1. thyB (BSU_21820): thymidylate synthase B
2. dfrA (BSU_21810): dihydrofolate reductase

Activated by: ccpN
